Sh3bp5 (MGI:MGI:1344391)
Organism: Mus musculus
Type: Gene Ontology causal activity model

Annotated activities:
- Sh3bp5 acts causally upstream of or within intracellular signal transduction [PMID 10339589]
- Sh3bp5 has protein kinase inhibitor activity [PMID 10339589]
Other statements:
- Sh3bp5 (located in cytoplasm) [PMID 10339589]